# Raet1e
Organism: Mus musculus
Protein name: Retinoic acid early-inducible protein 1-epsilon

Receptors in cell-cell communication lists:
- Klrk1 (NKG2-D type II integral membrane protein): listed by Cain 2020, OmniPath ligrecextra; stimulation; PMID 14508119, 20530255, 19424970, 11754823, 26041808, 28559451, 12732206, 23025544, 19658097, 15240696, 11239445, 18544572, 29651291, 24223577, 19436053
- Klrk1+Hcst: listed by CellChatDB v2; NKG2D signalling; cell-cell contact; PMID 10894171, 24223579